MNXR116755: RXN-11168.c

Reaction: 2-demethylmenaquinone-11 + a reduced two electron carrier = 2-demethylmenaquinol-11 + Acceptor
Not balanced or not checked.

The same reaction in each source database:
- MetaCyc RXN-11168: demethylmenaquinol-11 + an oxidized electron carrier = 2-demethylmenaquinone-11 + a reduced two electron carrier
- ModelSEED rxn21454 (RXN-11168.c): Acceptor + DMKH2-11 = DMK-11 + Donor-H2
